5-methoxycarbonylmethyl-2-thiouridine-tRNA biosynthesis in Xenopus laevis (African clawed frog)

Class: tRNA modification

Member: Cytoplasmic tRNA 2-thiolation protein 1, gene ctu1, UniProt Q05AW7, EC 2.7.7.-
  Location: Cytoplasm
  Function: Plays a central role in 2-thiolation of mcm(5)S(2)U at tRNA wobble positions of tRNA(Lys), tRNA(Glu) and tRNA(Gln). Directly binds tRNAs and probably acts by catalyzing adenylation of tRNAs, an intermediate required for 2-thiolation. It is unclear whether it acts as a sulfurtransferase that transfers sulfur from thiocarboxylated urm1 onto the uridine of tRNAs at wobble position.
  Evidence for the pathway: by sequence model
Member: Cytoplasmic tRNA 2-thiolation protein 2-A, gene ctu2-a, UniProt Q08B12
  Location: Cytoplasm
  Function: Plays a central role in 2-thiolation of mcm(5)S(2)U at tRNA wobble positions of tRNA(Lys), tRNA(Glu) and tRNA(Gln). May act by forming a heterodimer with ctu1/atpbd3 that ligates sulfur from thiocarboxylated urm1 onto the uridine of tRNAs at wobble position.
  Evidence for the pathway: by sequence model
Member: Cytoplasmic tRNA 2-thiolation protein 2-B, gene ctu2-b, UniProt Q32NV1
  Location: Cytoplasm
  Function: Plays a central role in 2-thiolation of mcm(5)S(2)U at tRNA wobble positions of tRNA(Lys), tRNA(Glu) and tRNA(Gln). May act by forming a heterodimer with ctu1/atpbd3 that ligates sulfur from thiocarboxylated urm1 onto the uridine of tRNAs at wobble position.
  Evidence for the pathway: by sequence model
Member: Putative elongator complex protein 1, gene elp1, UniProt Q2TAQ1
  Location: Cytoplasm. Nucleus
  Function: Component of the elongator complex which is required for multiple tRNA modifications, including mcm5U (5-methoxycarbonylmethyl uridine), mcm5s2U (5-methoxycarbonylmethyl-2-thiouridine), and ncm5U (5-carbamoylmethyl uridine) (By similarity). The elongator complex catalyzes formation of carboxymethyluridine in the wobble base at position 34 in tRNAs (By similarity). ELP1 binds to tRNA, mediating interaction of the elongator complex with tRNA (By similarity).
  Evidence for the pathway: by similarity
Member: Elongator complex protein 3, gene elp3, UniProt Q5HZM6, EC 2.3.1.311
  uridine(34) in tRNA + acetyl-CoA + S-adenosyl-L-methionine + H2O => 5-(carboxymethyl)uridine(34) in tRNA + 5'-deoxyadenosine + L-methionine + CoA + 2 H(+) [RHEA:61020]
  Cofactors: [4Fe-4S] cluster
  Location: Cytoplasm. Nucleus
  Function: Catalytic tRNA acetyltransferase subunit of the elongator complex which is required for multiple tRNA modifications, including mcm5U (5-methoxycarbonylmethyl uridine), mcm5s2U (5-methoxycarbonylmethyl-2-thiouridine), and ncm5U (5-carbamoylmethyl uridine) (By similarity). In the elongator complex, acts as a tRNA uridine(34) acetyltransferase by mediating formation of carboxymethyluridine in the wobble base at position 34 in tRNAs (By similarity). Not a major acetyltransferase of tubulin (By similarity). Stabilizes transcriptional repressor snai1 by inhibiting its ubiquitination which promotes neural crest cell migration (PubMed:27189455).
  Evidence for the pathway: by similarity
Member: Elongator complex protein 4, gene elp4, UniProt Q5XG58
  Location: Cytoplasm. Nucleus
  Function: Component of the elongator complex which is required for multiple tRNA modifications, including mcm5U (5-methoxycarbonylmethyl uridine), mcm5s2U (5-methoxycarbonylmethyl-2-thiouridine), and ncm5U (5-carbamoylmethyl uridine). The elongator complex catalyzes the formation of carboxymethyluridine in the wobble base at position 34 in tRNAs.
  Evidence for the pathway: by similarity
Member: Elongator complex protein 6, gene elp6, UniProt Q0IHA2
  Location: Cytoplasm. Nucleus
  Function: Component of the elongator complex which is required for multiple tRNA modifications, including mcm5U (5-methoxycarbonylmethyl uridine), mcm5s2U (5-methoxycarbonylmethyl-2-thiouridine), and ncm5U (5-carbamoylmethyl uridine) (By similarity). The elongator complex catalyzes formation of carboxymethyluridine in the wobble base at position 34 in tRNAs (By similarity).
  Evidence for the pathway: by similarity
Member: Adenylyltransferase and sulfurtransferase MOCS3, gene mocs3, UniProt Q58E95, EC 2.7.7.80, 2.8.1.11
  [molybdopterin-synthase sulfur-carrier protein]-C-terminal Gly-Gly + ATP + H(+) = [molybdopterin-synthase sulfur-carrier protein]-C-terminal Gly-Gly-AMP + diphosphate [RHEA:43616]
  [molybdopterin-synthase sulfur-carrier protein]-C-terminal Gly-Gly-AMP + S-sulfanyl-L-cysteinyl-[cysteine desulfurase] + AH2 = [molybdopterin-synthase sulfur-carrier protein]-C-terminal-Gly-aminoethanethioate + L-cysteinyl-[cysteine desulfurase] + A + AMP + 2 H(+) [RHEA:48612]
  Cofactors: Zn(2+)
  Location: Cytoplasm, cytosol
  Evidence for the pathway: by sequence model
